O1c-O2b:*-C1b:P1a-P1a
KEGG reaction class RC02242 (atom-type changes at the reaction centre, the different atoms and the matched atoms)

## Substrate-product pairs
- Aldophosphamide / Phosphoramide mustard
- Aldoifosfamide / Isophosphoramide mustard

## Reactions
- Aldophosphamide <=> Phosphoramide mustard + Acrolein (R08279)
- Aldoifosfamide <=> Isophosphoramide mustard + Acrolein (R08289)

## Pathways
- Drug metabolism - cytochrome P450 (rn00982)
